Organism: Nostoc sp. (strain PCC 7120 / SAG 25.82 / UTEX 2576)

Member: Cobalt transport protein CbiM, gene cbiM (alr3943), UniProt Q8YQ91
  Location: Cell inner membrane; Multi-pass membrane protein
  Function: Part of the energy-coupling factor (ECF) transporter complex CbiMNOQ involved in cobalt import.
  Evidence for the pathway: by sequence model
Member: Cobalt transport protein CbiN, gene cbiN (alr3944), UniProt Q8YQ90
  Location: Cell inner membrane; Multi-pass membrane protein
  Function: Part of the energy-coupling factor (ECF) transporter complex CbiMNOQ involved in cobalt import.
  Evidence for the pathway: by sequence model
Member: Cobyric acid synthase, gene cobQ (alr2377), UniProt Q8YUG9
  Function: Catalyzes amidations at positions B, D, E, and G on adenosylcobyrinic A,C-diamide. NH(2) groups are provided by glutamine, and one molecule of ATP is hydrogenolyzed for each amidation.
  Evidence for the pathway: by sequence model

Sub-pathway: cob(II)yrinate a,c-diamide from sirohydrochlorin (anaerobic route)
Step 6 of 10: Cobalt-precorrin-5B C(1)-methyltransferase, gene cbiD (all2847), UniProt Q8YT79, EC 2.1.1.195
  Co-precorrin-5B + S-adenosyl-L-methionine = Co-precorrin-6A + S-adenosyl-L-homocysteine [RHEA:26285]
  Function: Catalyzes the methylation of C-1 in cobalt-precorrin-5B to form cobalt-precorrin-6A.
  Evidence for the pathway: by sequence model

Sub-pathway: adenosylcobalamin from cob(II)yrinate a,c-diamide
Step 7 of 7: Adenosylcobinamide-GDP ribazoletransferase, gene cobS (alr0379), UniProt Q8YZS8, EC 2.7.8.26
  alpha-ribazole + adenosylcob(III)inamide-GDP = adenosylcob(III)alamin + GMP + H(+) [RHEA:16049]
  alpha-ribazole 5'-phosphate + adenosylcob(III)inamide-GDP = adenosylcob(III)alamin 5'-phosphate + GMP + H(+) [RHEA:23560]
  Cofactors: Mg(2+)
  Location: Cell inner membrane; Multi-pass membrane protein
  Evidence for the pathway: by sequence model

Pathway: adenosylcobalamin biosynthesis (cofactor biosynthesis) in Nostoc sp. (strain PCC 7120 / SAG 25.82 / UTEX 2576).
